PLEK (Homo sapiens): relations recorded in PhosphoSitePlus

PLEK has its phosphorylation controlled by PRKCA [PMID 7559487, 8615792, 18452278, 19367720, 20058876, 22115753 and 3 more].